A human disease entry

Genes:
  COSMC (C1GALT1 specific chaperone 1)

Pathways:
  Mucin type O-glycan biosynthesis (hsa00512)
  Other types of O-glycan biosynthesis (hsa00514)

Name of this disease: Tn syndrome
KEGG disease H01188
Category: Hematologic disease

Tn syndrome is a rare autoimmune disease characterized by the expression of the Tn antigen, an incompletely glycosylated membrane glycoprotein, on all blood cell lineages. The epitope of the Tn antigen is terminal alpha-N-acetylgalactosamine alpha-linked to either a serine or threonine amino-acid residue. The defect may be due to a malfunction of the glycosylating enzyme T-synthase. Tn syndrome is associated with a somatic mutation in Cosmc gene, encoding a molecular chaperone that is required for the proper folding and hence full activity of T-synthase.

Classification:
  Human diseases in ICD-11 classification > 05 Endocrine, nutritional or metabolic diseases > Metabolic disorders > Inborn errors of metabolism > 5C54  Inborn errors of glycosylation or other specified protein modification

Cross-references:
  ICD-11: 5C54.1
  MeSH: C562719
  OMIM: 300622

References:
  Ju T and Cummings RD. Protein glycosylation: chaperone mutation in Tn syndrome. Nature 437:1252 (2005) doi:10.1038/4371252a
  Ju T et al. The Tn antigen-structural simplicity and biological complexity. Angew Chem Int Ed Engl 50:1770-91 (2011) doi:10.1002/anie.201002313
  Berger EG. Tn-syndrome. Biochim Biophys Acta 1455:255-68 (1999) doi:10.1016/S0925-4439(99)00069-1
